Candidate Homo sapiens genes, from OCR of the figure and alias matching: TRAPPC9, RELB, TRAPPC4

Caption: The role of TRAPPC4 and TRAPPC9 in cell signaling. TRAPPC4 (Synbindin) is involved in the Ras-Raf-Mek-ERK signaling pathway. RAS translocates from the plasma membrane to the Golgi where association with GRP1 promotes a phosphorylation cascade of MEK and ERK. TRAPPC4 binds to MEK1 and ERK in the Golgi after phosphorylation of ERK2 by MEK and activation of nuclear and cytoplasmic ERK targets [52]. ERK targets cause enhanced cell proliferation and migration in cancer [55]. TRAPPC9 functions within the NFκB pathway by binding to NIK and IKK2, leading to phosphorylation of IKK1, which then phosphorylates P100, promoting P100 cleavage and processing of P100 to P52, which, in conjunction with RelB, forms the activated NFκB complex [52,55,56,57]. Figure adapted from [52,58] and created in BioRender [59]
Paper: TRAPPopathies: Severe Multisystem Disorders Caused by Variants in Genes of the Transport Protein Particle (TRAPP) Complexes. Riley Hall, et al. Int J Mol Sci. 2024 Dec;25(24). PMC11728246, F2
Pathway figure: TRAPPC4 and TRAPPC9 in cell signaling
